MNXR171608: reaction in the MetaNetX namespace

Reaction: 2 reduced [NADPH--hemoprotein reductase] (MNXM1090405) + (2R,3R)-dihydrokaempferol (MNXM1125) + 2 O2 (MNXM735438) = 2 oxidized [NADPH--hemoprotein reductase] (MNXM1090406) + (2R,3R)-dihydromyricetin (MNXM733711) + 2 H2O (WATER)
Not balanced or not checked.
Compounds:
- reduced [NADPH--hemoprotein reductase] (MNXM1090405; rheaG:11964)
- (2R,3R)-dihydrokaempferol (MNXM1125; chebi:15401), C15H12O6, charge 0, SMILES O=C1C2=C(O)C=C(O)C=C2O[C@H](C2=CC=C(O)C=C2)[C@H]1O
- O2 (MNXM735438; chebi:15379), O2, charge 0, SMILES O=O
- oxidized [NADPH--hemoprotein reductase] (MNXM1090406; rheaG:11965)
- (2R,3R)-dihydromyricetin (MNXM733711; chebi:28429), C15H12O8, charge 0, SMILES O=C1C2=C(O)C=C(O)C=C2O[C@H](C2=CC(O)=C(O)C(O)=C2)[C@H]1O
- H2O (WATER; mnx:WATER), H2O, charge 0, SMILES [H]O[H]

The same reaction in each source database:
- Rhea 61108: (2R,3R)-dihydrokaempferol + 2 reduced [NADPH--hemoprotein reductase] + 2 O2 = (2R,3R)-dihydromyricetin + 2 oxidized [NADPH--hemoprotein reductase] + 2 H2O + 2 H(+)
